Organism: Homo sapiens
Source: OmniPath curated transcription factor targets

Targets, with the resources that list them (1):
- CDKN2A (cyclin dependent kinase inhibitor 2A): CollecTRI, DoRothEA, HTRI, HTRIdb; PMID 19340300

Transcription factor: ZFP64 (ZFP64 zinc finger protein)
